Regulon: yybP-ykoY regulon
Species: Vibrio parahaemolyticus RIMD 2210633
Database: RegPrecise 3
Regulator family: RF00080
Regulog: yybP-ykoY - Vibrionales
Regulator type: RNA regulatory element
Size: 2 genes in 2 operons
Method: comparative genomics reconstruction; positions are relative to the first gene's start codon

Regulated operons:
- COG2119. Element: CGCCTGTCTTTGGGG... at -205 (score 56). Genes: COG2119 (VP0023): hypothetical protein.
- ykoY. Element: ATGGCGGCGTTTGGG... at -285 (score 47). Genes: ykoY (VPA0856): Integral membrane protein TerC.
